*Transport, Endoplasmic Reticular in Trypanosoma cruzi Dm28c
Subsystem of iIS312_Epimastigote, a genome-scale metabolic model of Trypanosoma cruzi Dm28c. It holds 6 reactions.

1. 12dgr LM transport
   1 2 Diacylglycerol L major [cytosol] <-> 1 2 Diacylglycerol L major [endoplasmic reticulum]

2. Dgmp transport
   DGMP [cytosol] <-> DGMP [endoplasmic reticulum]

3. Gmp transport
   GMP [cytosol] <-> GMP [endoplasmic reticulum]

4. AMP transporter, endoplasmic reticulum
   AMP C10H12N5O7P [cytosol] <-> AMP [endoplasmic reticulum]
   MetaNetX MNXR95830

5. Phosphatidyl-1D-myo-insoitol transport
   Phosphatidyl 1D myo inositol L major [cytosol] <-> Phosphatidyl 1D myo inositol L major [endoplasmic reticulum]

6. Dgdp transport
   DGDP [cytosol] <-> DGDP [endoplasmic reticulum]